RHEA:33911: N-alkylglycine oxidase

Enzyme classification: EC 1.5.3.20, N-alkylglycine oxidase
Equation: an N-alkylglycine + O2 + H2O = an alkylamine + glyoxylate + H2O2
Left side:
- an N-alkylglycine [N-alkylglycine zwitterion]: CHEBI:66884; formula C2H4NO2R, charge 0; SMILES *[NH2+]CC(=O)[O-]
- O2 [dioxygen]: CHEBI:15379; formula O2, charge 0; SMILES O=O
- H2O [water]: CHEBI:15377; formula H2O, charge 0; SMILES O
Right side:
- an alkylamine [alkylaminium]: CHEBI:17664; formula H3NR, charge 1; SMILES *[NH3+]
- glyoxylate: CHEBI:36655; formula C2HO3, charge -1; SMILES O=CC(=O)[O-]
- H2O2 [hydrogen peroxide]: CHEBI:16240; formula H2O2, charge 0; SMILES OO
Reaction SMILES (left to right): *[NH2+]CC(=O)[O-].O=O.[H]O[H]>>*[NH3+].[H]C(=O)C(=O)[O-].[H]OO[H]
Status: approved, chemically balanced.
Cross-references: MetaCyc RXN-13339

Literature: PMID:9989229
